Methylated-MtmC-Proteins (cpd27512) in ModelSEED biochemistry

formula C55H83R2CoN14O9, charge 0; SMILES *[NH2+][C@@H](Cc1c[nH]c[n+]1[Co-3]123([CH3])<-[N]4=C5C(C)=C6[N]1[C@H]([C@H](CC(N)=O)[C@@]6(C)CCC(=O)NC[C@@H](C)O)[C@]1(C)[N+]2=C(C(C)=C2[N]->3=C(C=C4C(C)(C)[C@@H]5CCC(N)=O)[C@@H](CCC(N)=O)[C@]2(C)CC(N)=O)[C@@H](CCC(N)=O)[C@]1(C)CC(N)=O)C(*)=O

Synonyms: a [methyl-Co(III) methylamine-specific corrinoid protein]; a methylated MtmC protein; a methylated [methylamine-specific corrinoid protein]

MetaCyc Methylated-MtmC-Proteins

Formed in:
- H+ + Methanamine + MtmC-Proteins <=> NH3 + Methylated-MtmC-Proteins (rxn24608, EC 2.1.1.248)
Consumed in:
- CoM + Methylated-MtmC-Proteins <=> H+ + Methyl CoM + MtmC-Proteins (rxn24609, EC 2.1.1.247)
- CoM + Methylated-MtmC-Proteins <=> H+ + MtmC-Proteins (rxn46853)